An enzyme

This enzyme is Transferred to 5.6.1.3.
EC 3.6.4.4
Class: Hydrolases > Acting on acid anhydrides > Acting on acid anhydrides to facilitate cellular and subcellular movement

Comment:
Transferred entry: plus-end-directed kinesin ATPase. Now EC 5.6.1.3, plus-end-directed kinesin ATPase

History:
EC 3.6.4.4 created 2000, deleted 2018
